Vitamin C metabolism in Homo sapiens
Subsystem of Swainston2016 - Reconstruction of human metabolic network (Recon 2.2) (BioModels MODEL1603150001), a genome-scale metabolic model of Homo sapiens. It holds 16 reactions and 14 genes.

1. D-Glucuronolactone:NAD+ oxidoreductase, mitochondrial, EC 1.5.1.12
   2 H2O + NAD(1-) + D-glucurono-6,3-lactone -> 3 H+ + NADH(2-) + D-glucarate(2-)  (mitochondrion)
   Genes: ALDH2 or ALDH4A1 or ALDH1B1
   Evidence: PMID 3779687

2. gluconolactonase, endoplasmic reticulum, EC 3.1.1.17
   H+ + L-gulonate <-> H2O + L-gulono-1,4-lactone  (endoplasmic reticulum)
   Evidence: PMID 9296457

3. uronolactonase, endoplasmic reticulum, EC 3.1.1.19
   H+ + D-glucuronate <-> H2O + D-glucurono-6,3-lactone  (endoplasmic reticulum)
   Evidence: PMID 13587494

4. ascorbic acid oxidase
   2 H+ + L-ascorbate + 2 superoxide -> 2 hydrogen peroxide + dehydroascorbide(1-)  (cytoplasm)

5. L-Dehydroascorbate lactonohydrolase, EC 3.1.1.17
   H2O + dehydroascorbide(1-) -> 2,3-diketogulonate  (cytoplasm)
   Evidence: PMID 9296457

6. 2,3-dioxo-L-gulonate decarboxylase (L-lyxonate-forming), EC 4.1.1.-
   H2O + 2,3-diketogulonate -> CO2 + L-lyxonate  (cytoplasm)
   Evidence: PMID 9296457
   Note: EC-4.1.1.- NCD

7. 2,3-dioxo-L-gulonate decarboxylase (L-xylonate-forming), EC 4.1.1.-
   H2O + 2,3-diketogulonate -> CO2 + L-xylonate  (cytoplasm)
   Evidence: PMID 9296457
   Note: EC-4.1.1.- NCD

8. 2,3-dioxo-L-gulonate:hydrogen peroxide oxireductase
   hydrogen peroxide + 2,3-diketogulonate -> 2 H+ + oxalate(2-) + L-threonate  (cytoplasm)
   Evidence: PMID 10727845, 9296457

9. 2,3-dioxo-L-gulonate:hydrogen peroxide oxireductase
   H2O + 2,3-diketogulonate -> H+ + oxalate(2-) + L-erythrulose  (cytoplasm)
   Evidence: PMID 10727845

10. dehydroascorbate reductase, EC 1.6.5.4
   NADPH(4-) + dehydroascorbide(1-) + H+ -> NADP(3-) + L-ascorbate  (cytoplasm)
   Genes: GLRX2 or GLRX or GSTO1
   Evidence: PMID 11297543

11. RE2897
   L-ascorbate + alpha-tocotrienoxyl radical <-> alpha-tocotrienol + monodehydro-L-ascorbate(1-)  (cytoplasm)
   Evidence: PMID 11160563

12. RE2898
   2 monodehydro-L-ascorbate(1-) -> dehydroascorbide(1-) + L-ascorbate  (cytoplasm)
   Evidence: PMID 11160563

13. RE2899
   dehydroascorbide(1-) + dihydrolipoate <-> L-ascorbate + Lipoate  (cytoplasm)
   Evidence: PMID 11160563

14. Glutathione dehydrogenase (dehydroascorbate reductase), EC 1.8.5.1
   dehydroascorbide(1-) + 2 glutathionate(1-) -> L-ascorbate + glutathione disulfide(2-)  (cytoplasm)
   Genes: GLRX or GLRX2 or GLRX2
   Evidence: PMID 15970797, 16399380
   Note: NCD. activity catalyzed by GSTO2-2

15. glucuronolactone reductase, EC 1.1.1.20
   NADP(3-) + L-gulono-1,4-lactone <-> H+ + NADPH(4-) + D-glucurono-6,3-lactone  (cytoplasm)

16. D-Glucuronolactone:NAD+ oxidoreductase, EC 1.2.1.5
   2 H2O + NAD(1-) + D-glucurono-6,3-lactone -> 3 H+ + NADH(2-) + D-glucarate(2-)  (cytoplasm)
   Genes: ALDH1A2 or ALDH1A1 or ALDH3A2 or ALDH3A1 or ALDH1A3 or ALDH3B1 or ALDH3B2 or ALDH9A1
   Evidence: PMID 3779687